An enzyme

Reaction
- UDP-alpha-D-glucose + 2-deoxystreptamine = UDP + 2'-deamino-2'-hydroxyparomamine

Reactions in KEGG
- UDP-glucose + 2-Deoxystreptamine <=> UDP + 2'-Deamino-2'-hydroxyparomamine (R10096)

Substrates
- UDP-alpha-D-glucose; 2-deoxystreptamine

Products
- UDP; 2'-deamino-2'-hydroxyparomamine

Pathways
- Neomycin, kanamycin and gentamicin biosynthesis (map00524)
- Biosynthesis of secondary metabolites (map01110)

Name of this enzyme: 2-deoxystreptamine glucosyltransferase
EC 2.4.1.284
Class: Transferases > Glycosyltransferases > Hexosyltransferases
Systematic name: UDP-alpha-D-glucose:2-deoxystreptamine 6-alpha-D-glucosyltransferase
Also called: kanF (gene name)

Comment
- Involved in the biosynthesis of kanamycin B and kanamycin C. Also catalyses EC 2.4.1.283, 2-deoxystreptamine N-acetyl-D-glucosaminyltransferase, but activity is only one fifth of that with UDP-alpha-D-glucose.

Orthologs
- 2-deoxystreptamine N-acetyl-D-glucosaminyltransferase / 2-deoxystreptamine glucosyltransferase (btrM, neoD, K13550)

History
- EC 2.4.1.284 created 2012

References
- Park JW et al. Discovery of parallel pathways of kanamycin biosynthesis allows antibiotic manipulation. Nat Chem Biol 7:843-52 (2011) PMID:21983602
